Organism: Salvia sclarea (Clary sage)

Member: Copal-8-ol diphosphate hydratase TPSSA3, chloroplastic, gene LPS, UniProt G8GJ95, EC 4.2.1.133
  (2E,6E,10E)-geranylgeranyl diphosphate + H2O => 8-hydroxycopalyl diphosphate [RHEA:32703] PMID:22959531, PMID:23113661
  Cofactors: Mg(2+)
  Location: Plastid, chloroplast
  Evidence for the pathway: experimental (PMID:22959531, PMID:23113661, PMID:30468448)
Member: Copal-8-ol diphosphate hydratase TPSSA9, chloroplastic, gene LPS, UniProt G8GJ96, EC 4.2.1.133
  (2E,6E,10E)-geranylgeranyl diphosphate + H2O => 8-hydroxycopalyl diphosphate [RHEA:32703] PMID:22834731, PMID:23113661
  Location: Plastid, chloroplast
  Evidence for the pathway: experimental (PMID:22834731, PMID:23113661, PMID:30468448)
Member: Sclareol synthase, chloroplastic, gene SCS, UniProt G8GJ94, EC 4.2.3.141
  8-hydroxycopalyl diphosphate + H2O => sclareol + diphosphate [RHEA:34459] PMID:22834731, PMID:23113661
  Location: Plastid, chloroplast
  Function: Involved in the biosynthesis of labdane-type diterpenoid including sclareol, a diterpene-diol that is used as fragrance and flavoring, and has anticancer effects (able to kill leukemic and colon cancer cells by apoptosis) (Probable). Sclareol can also be used as synthesis precursor of ambergris substitution fragance products such as ambrox (Probable). Terpene synthase that catalyzes the conversion of 8-hydroxy-copalyl diphosphate to sclareol (PubMed:22834731, PubMed:23113661).
  Evidence for the pathway: experimental (PMID:22834731, PMID:23113661, PMID:30468448)
Member: Diterpene synthase 3, chloroplastic, gene TPS3, UniProt K4IAL8
  Cofactors: Mg(2+), Mn(2+)
  Location: Plastid, chloroplast
  Evidence for the pathway: by similarity

Pathway: terpenoid biosynthesis (secondary metabolite biosynthesis) in Salvia sclarea (Clary sage).
